A biochemical reaction

[Equation]
L-Altarate <=> 5-Dehydro-4-deoxy-D-glucarate + H2O

[Compounds]
H2O (C00001, H2O)
5-Dehydro-4-deoxy-D-glucarate (C00679, C6H8O7)
L-Altarate (C21088, C6H10O8)

[Substrate-product pairs]
5-Dehydro-4-deoxy-D-glucarate / L-Altarate (RC00543)

This reaction is L-altarate hydro-lyase (5-dehydro-4-deoxy-D-glucarate-forming).
KEGG reaction R11075

[Enzymes]
L-talarate dehydratase (EC 4.2.1.156)

[Cross-references]
RHEA: 44031
